FOLR1: pathway-derived functional interactions
Reactome functional interaction network. Organism: Homo sapiens.

FOLR1 is acted on by [catalysis] CSNK1D.
FOLR1 is acted on by [expression control] SPI1.
FOLR1 is functionally linked, without direction, to [same complex, same reaction] TRAPPC2B.
FOLR1 is functionally linked, without direction, to [same complex, shared input] ACTR10, ACTR1A, ANK1, ANK2, ANK3, ARCN1, ARF4, ARFGAP1, ARFGAP2, ARFGAP3, BET1, BET1L, CAPZA1, CAPZA2, CAPZA3, CAPZB, COG1, COG2, COG3, COG4, COG5, COG6, COG7, COG8, COPA, COPB1, COPB2, COPE, COPG1, COPG2, COPZ1, COPZ2, DCTN1, DCTN2, DCTN3, DCTN4, DCTN5, DCTN6, DYNC1H1, DYNC1I1, DYNC1I2, DYNC1LI1, DYNC1LI2, DYNLL1, DYNLL2, GBF1, GOLGA2, GOLGB1, GORASP1, GOSR1, GOSR2, RAB1A, RAB1B, SAR1B, SEC13, SEC16A, SEC16B, SEC22B, SEC23A, SEC23IP, SEC24A, SEC24B, SEC24C, SEC24D, SEC31A, SPTA1, SPTAN1, SPTB, SPTBN1, SPTBN2, SPTBN4, SPTBN5, STX5, TFG, TMED10, TMED2, TMED3, TMED7, TMED9, TMEM115, TRAPPC1, TRAPPC10, TRAPPC2L, TRAPPC3, TRAPPC4, TRAPPC5, TRAPPC6A, TRAPPC6B, TRAPPC9, USO1, YKT6.
FOLR1 is functionally linked, without direction, to [shared input] SCFD1.